Delphinidin 3-O-glucoside <=> Petunidin 3-O-glucoside
KEGG reaction R06549

## Equation
Delphinidin 3-O-glucoside <=> Petunidin 3-O-glucoside

## Compounds
- Delphinidin 3-O-glucoside (C12138, C21H21O12)
- Petunidin 3-O-glucoside (C12139, C22H23O12)

## Substrate-product pairs
- Delphinidin 3-O-glucoside / Petunidin 3-O-glucoside (RC00392)

## Pathways
- Anthocyanin biosynthesis (map00942)

## Comment
- methyltransferase
